Pathway figure: TMEJ, SSA: mechanisms of indel formation
Paper: Homologous recombination deficiency: how genomic signatures are generated. Jeremy Setton, et al. Curr Opin Genet Dev. ;66:93-100. PMC8377996, F1

Caption: Polθ promotes the annealing of small microhomologies (≥2bp) within resected 3’ termini and initiate synthesis from minimally paired primers []. One or more aborted rounds of synthesis often occur at DSBs with minimal microhomology or in A-T rich regions, suggesting that insufficient annealing leads to iterative rounds of microhomology search and synthesis aimed at generating de novo microhomologies capable of supporting end ligation []. Polθ appears to be capable of using one of two substrates as a template for synthesis: i) the opposing 3’ overhang (intermolecular synthesis) or ii) upstream sequences of the same molecule via a snap-back mechanism (intramolecular synthesis). This mechanism helps to explain the presence of templated insertions mapping to nearby sequence at breakpoints repaired by TMEJ: when the first round of synthesis is sufficient for completion of repair, a deletion with microhomology is produced at the repaired junction, whereas two or more rounds of iterative synthesis result in a templated insertion derived from nearby flanking sequence (typically within 30bp) [,]. Single-strand annealing (SSA) is a DSB repair pathway that involves annealing of homologous repeat sequences flanking a DSB. SSA requires long-range DSB end resection to expose stretches of flanking homology or homeology (partial homology) that are annealed to form a synapsed intermediate. Endonucleolytic cleavage of 3’ flaps followed by ligation can lead to a deletion between the repeats. SSA is promoted by proteins involved in end resection (CtIP, BRCA1), 3’ ssDNA flap removal (ERCC1, XPF), and annealing (RAD52), but is inhibited by RAD51 and factors that inhibit end resection (53BP1, RIF1) [].
